MNXR119979: reaction in the MetaNetX namespace

Reaction: 7,2'-dihydroxy-4',5'-methylenedioxyisoflavan (MNXM147872) + 2 H(+) (MNXM1) + O2 (MNXM735438) + 2 NADPH (MNXM738702) = 10,2'-dihydroxy-4',5'-methylenedioxy-isoflav-8-ene-7-one (MNXM148599) + 2 NADP(+) (MNXM5) + H2O (WATER)
Mass and charge balanced.
Compounds:
- 7,2'-dihydroxy-4',5'-methylenedioxyisoflavan (MNXM147872; metacycM:CPD-17502), C16H14O5, charge 0, SMILES OC1=CC=C2C[C@H](C3=C(O)C=C4OCOC4=C3)COC2=C1
- H(+) (MNXM1; mnx:PROTON), H, charge 1, SMILES [H+]
- O2 (MNXM735438; chebi:15379), O2, charge 0, SMILES O=O
- NADPH (MNXM738702; chebi:57783), C21H26N7O17P3, charge -4, SMILES NC(=O)C1=CN([C@@H]2O[C@H](COP(=O)([O-])OP(=O)([O-])OC[C@H]3O[C@@H](N4C=NC5=C4N=CN=C5N)[C@H](OP(=O)([O-])[O-])[C@@H]3O)[C@@H](O)[C@H]2O)C=CC1
- 10,2'-dihydroxy-4',5'-methylenedioxy-isoflav-8-ene-7-one (MNXM148599; metacycM:CPD-17504), C16H16O6, charge 0, SMILES O=C1C=C2OC[C@@H](C3=C(O)C=C4OCOC4=C3)CC2(O)CC1
- NADP(+) (MNXM5; chebi:58349), C21H25N7O17P3, charge -3, SMILES NC(=O)C1=CC=C[N+]([C@@H]2O[C@H](COP(=O)([O-])OP(=O)([O-])OC[C@H]3O[C@@H](N4C=NC5=C4N=CN=C5N)[C@H](OP(=O)([O-])[O-])[C@@H]3O)[C@@H](O)[C@H]2O)=C1
- H2O (WATER; mnx:WATER), H2O, charge 0, SMILES [H]O[H]
EC numbers: 1.14.13

The same reaction in each source database:
- MetaCyc RXN-16258: 7,2'-dihydroxy-4',5'-methylenedioxyisoflavan + 2 NADPH + 2 H+ + dioxygen => 10,2'-dihydroxy-4',5'-methylenedioxy-isoflav-8-ene-7-one + 2 NADP+ + H2O
- ModelSEED rxn45824: 2 NADPH + O2 + 2 H+ + 7,2'-dihydroxy-4',5'-methylenedioxyisoflavan = H2O + 2 NADP + 10,2'-dihydroxy-4',5'-methylenedioxy-isoflav-8-ene-7-one
